MNXR119807: palmitoyl-[glycerolipid] 3-(E)-desaturase

Reaction: a [glycerolipid]-(3E)-hexadec-3-enoate (MNXM148735) + 2 an oxidized ferredoxin [iron-sulfur] cluster (MNXM178) + 2 H2O (WATER) = 2 a reduced ferredoxin [iron-sulfur] cluster (MNXM169) + palmitoyl group (MNXM67525) + O2 (MNXM735438)
Not balanced or not checked.
EC numbers: 1.14.19.43 (palmitoyl-[glycerolipid] 3-(E)-desaturase)

The same reaction in each source database:
- MetaCyc RXN-16053: a [glycerolipid]-palmitate + dioxygen + 2 a reduced ferredoxin [iron-sulfur] cluster + 2 H+ => a [glycerolipid]-(3E)-hexadec-3-enoate + 2 H2O + 2 an oxidized ferredoxin [iron-sulfur] cluster
